Regulon: L21_leader regulon
Species: Clostridium difficile 630
Database: RegPrecise 3
Biological process: Ribosome biogenesis
Regulator family: RF00559
Regulog: L21_leader - Clostridiaceae
Regulator type: RNA regulatory element
Size: 3 genes in 1 operons
Method: comparative genomics reconstruction; positions are relative to the first gene's start codon

Regulated operons:
Operon rplU-ysxB-rpmA
  Element: AATAATTGTAATGCC... at -87 (score 33)
  rplU (CD1161): LSU ribosomal protein L21p
  ysxB (CD1162): FIG139598: Potential ribosomal protein
  rpmA (CD1163): LSU ribosomal protein L27p
